GTF2E1 (general transcription factor IIE, polypeptide 1, alpha 56kDa)
Signalling relations curated in SPIKE. Organism: Homo sapiens.

Member of: TFIIE (complex)
Interacts with: TLE5 (IP) [PMID 16713569]; GTF2E2 [PMID 16547462]; GTF2H1 [PMID 18354501]; TBP (IP) [PMID 16713569]; FOXM1 [PMID 16965535]